EC 3.4.22.2: papain (BRENDA) (part 2 of 7)
Reaction: Hydrolysis of proteins with broad specificity for peptide bonds, but preference for an amino acid bearing a large hydrophobic side chain at the P2 position. Does not accept Val in P1'

Reaction and mechanism:
- Hydrolysis of proteins with broad specificity for peptide bonds, but preference for an amino acid bearing a large hydrophobic side chain at the P2 position. Does not accept Val in P1' (the His-Cys catalytic diad in free papain is fully protonated, -NH(+)/-SH. The experimental pKa of 8.62 for His159 imidazole in free papain is assigned to the -NH(+)/-SH and -N/-SH equilibrium); Carica papaya [Shokhen 2009]

Natural substrates and products:
- enzyme catalyses the hydrolysis of peptide bonds of basic amino acids, such as leucine or glycine; Carica papaya [Su 2009]
- papain is the founding member of the large C1 family of papain-like cysteine proteases; Carica papaya [Redzynia 2009]
- papain protects papaya trees from herbivorous insects, e.g. lepidoteran larvae of Samia ricini or polyphagous pests Mamestra brassicae and Spodoptera litura, the enzyme is toxic for the insect larvae, overview; Carica papaya [Konno 2004]
- additional information; comment, then products: the enzyme may play a protective role guarding the plant against attack by pests such as insects and fungi (not stated); Carica papaya [Menard 1998]
- casein + H2O -> ?; Carica papaya [Xue 2009]
- chitosan + H2O -> low-molecular mass chitosan + chito-oligomeric-monomeric mixture (depolymerization, the enzyme inhibits the growth of bacteria such as Bacillus cereus strain F4810, Bacillus licheniformis, and Escherichia coli strain D21, mechanism of bactericidal action of the chito-oligomeric-monomeric mixture, overview); Carica papaya [Vishu Kumar 2005]
- tarocystatin + H2O -> ? (the C-terminal cystatin-like extension of tarocystatin is easily digested by papain); Carica papaya [Chu 2011]

Substrates and products:
- activation reaction of the enzyme with seven different substrate-derived 2-pyridyl disulfide reactivity probes, specificity, overview; Carica papaya [Gul 2006]
- existence of an acyl-enzyme intermediate; Carica papaya [Blumberg 1970]
- glycine is not recognized by papain; Carica papaya [de Beer 2011]
- interaction anaylsis of enzyme with diverse synthetic peptides in a phage display assay, overview; Carica papaya [Bratkovic 2005]
- interaction between papain and two ionic liquids, 1-octyl-3-methylimidazolium chloride ([C8mim]Cl) and 1-butyl-3-methylimidazolium chloride ([C4mim]Cl), is investigated by using fluorescence spectroscopy technique at a pH value of 7.4. 1-octyl-3-methylimidazolium chloride has a stronger binding ability with papain than 1-butyl-3-methylimidazolium chloride; Carica papaya [Fan 2012]
- molecular recognition of mature enzyme and prosegment, overview; Carica papaya [Gutierrez-Gonzalez 2006]
- papain is also able to synthesize L-aminoacylantipyrine amides, Z-Gly-Phe-NH2 and Boc-Gly-Phe-OMe, and performs hydrogenation of methyl 2-acetamidoacrylate; Carica papaya [Llerena-Suster 2012]
- (RS)-mandelic hydrazide + benzyloxycarbonyl-Ala -> N1-(benzyloxycarbonyl-Ala)-N2-[(R)-mandelyl]hydrazine + N1-(benzyloxycarbonyl-Ala)-N2-[(S)-mandelyl]hydrazine (product: mixture of diastereoisomers containing 73% N1-(benzyloxycarbonyl-Ala)-N2-[(R)-mandelyl]hydrazine); Carica papaya [Abernethy 1982]
- (RS)-mandelic hydrazide + benzyloxycarbonyl-Gly -> N1-(benzyloxycarbonyl-Gly)-N2-[(R)-mandelyl]hydrazine + N1-(benzyloxycarbonyl-Gly)-N2-[(S)-mandelyl]hydrazine; Carica papaya [Abernethy 1982]
- (RS)-mandelic hydrazide + hippuric acid -> ?; Carica papaya [Abernethy 1982]
- (RS)-mandelic hydrazide + N(tert-amyloxycarbonyl)-Gly -> (+)-N1-(tert-amyloxycarbonyl-Gly)-NH2-[(R)-mandelyl]hydrazine + N1-(tert-butoxycarbonyl-Gly)-N2-[(S)-mandelyl]hydrazine; Carica papaya [Abernethy 1982]
- (RS)-mandelic hydrazide + N-(tert-butyloxycarbonyl)-Gly -> (+)-N1-(tert-butyloxycarbonyl-Gly)-N2[(R)-mandelyl]hydrazine + (+)-(N1)-(tert-butyloxycarbonyl-Gly)-N2[(S)-mandelyl]hydrazine; Carica papaya [Abernethy 1982]
- 2-(amino)ethyl 2'-pyridyl disulfide + H2O -> ?; Carica papaya [Gul 2008]
- 3-(amino)trimethylene 2'-pyridyl disulfide + H2O -> ?; Carica papaya [Gul 2008]
- 4-(amino)-tetramethylene 2'-pyridyl disulfide + H2O -> ?; Carica papaya [Gul 2008]
- Ac-L-Phe-Gly 4-nitroanilide + H2O -> Ac-L-Phe-Gly + 4-nitroaniline (whole hydrolysis process includes two stages: acylation and deacylation. The first step is a proton transfer to form a zwitterionic form (i.e. Cys-S-/His-H+ion-pair), and the second step is the nucleophilic attack on the carboxyl carbon of the substrate accompanied with the dissociation of 4-nitroaniline. The deacylation stage includes the nucleophilic attack of a water molecule on the carboxyl carbon of the substrate and dissociation between the carboxyl carbon of the substrate and the sulfhydryl sulfur of Cys25 side chain. The acylation is rate-limiting); Carica papaya [Wei 2013]
- acetyl-Ala-Ala-Ala-p-nitroanilide + H2O -> ?; Carica papaya [Achilles 2000a]
- acetyl-L-Phe-Gly-4-nitroanilide + H2O -> acetyl-L-Phe-Gly + 4-nitroaniline; Carica papaya [Li 2006]
- alpha-lactalbumin + H2O -> ?; Carica papaya [Chalabi 2014]
- alpha-N-benzoyl-DL-Arg-p-nitroanilide + H2O -> ?; Carica papaya [Golan 2000]
- azocasein + H2O -> ?; Carica papaya [Choudhury 2010]
- azocasein + H2O -> azopeptide + peptides; Carica papaya [Choudhury 2009]
- benzaldehyde + acetylacetone -> 3-benzylidenepentane-2,4-dione (35% yield after 72 h at 25°C or 55% yield after 81 h at 60°C. 150 mg of papain is the optimum quantity for the Knoevenagel reaction between 2 mM of benzaldehyde and 2.4 mM of acetylacetone in 5 ml of DMSO/H2O); Carica papaya [Hu 2012]
- benzoyl arginine ethyl ester + H2O -> ? (pH 6.3, 20°C); Carica papaya [Cornell 2009]
- benzoyl-L-Arg-2-naphthylamide + H2O -> benzoyl-L-Arg + 2-naphthylamine; Carica papaya [Andrade 2010]
- benzoyl-thiocarbamic acid + H2O -> N-benzoyl-Gly + SH2; Carica papaya [Storer 1985]
- benzoyl-thiocarbamic acid ethyl ester + H2O -> N-benzoyl-Gly + ethanethiol; Carica papaya [Storer 1985]
- benzoyl-thiocarbamic acid methyl ester + H2O -> N-benzoyl thioglycine + methanol; Carica papaya [Storer 1985]
- benzyl-Phe-Val-Arg-4-nitroanilide + H2O -> benzyl-Phe-Val-Arg + 4-nitroaniline; Carica papaya [Esti 2013]
- benzyloxycarbonyl-Ala methyl ester + L-Arg -> benzyloxycarbonyl-Ala-Arg-OH; Carica papaya [Groeger 1989]
- benzyloxycarbonyl-Ala-Arg-NH2 + Arg-NH2 -> benzyloxycarbonyl-Ala-Arg-Arg-NH2; Carica papaya [Groeger 1989]
- benzyloxycarbonyl-Ala-OMe + 4-aminoantipyrine -> benzyloxycarbonyl-Ala-4-aminoantipyrine + methanol; Carica papaya [Lang 2007]
- benzyloxycarbonyl-Arg-Arg 4-methylcoumarin-7-amide + H2O -> ?; Carica papaya [Khouri 1991]
- benzyloxycarbonyl-citrullyl-Arg 4-methylcoumarin-7-amide + H2O -> ?; Carica papaya [Khouri 1991]
- benzyloxycarbonyl-Gly-OMe + 4-aminoantipyrine -> benzyloxycarbonyl-Gly-4-aminoantipyrine + methanol; Carica papaya [Lang 2007]
- benzyloxycarbonyl-L-citrullyl-L-Arg-7-amido-4-methylcoumarin + H2O -> benzyloxycarbonyl-L-citrullyl-L-Arg + 7-amino-4-methylcoumarin; Carica papaya [Menard 1990]
- benzyloxycarbonyl-L-Phe-L-Arg-7-amido-4-methylcoumarin + H2O -> benzyloxycarbonyl-L-Phe-L-Arg + 7-amino-4-methylcoumarin; Carica papaya [Menard 1990]
- benzyloxycarbonyl-Phe-Arg 4-methylcoumarin-7-amide + H2O -> ?; Carica papaya [Menard 1990, Khouri 1991]
- benzyloxycarbonyl-Phe-Arg-4-methylcoumaryl-7-amide + H2O -> ?; Carica papaya [Szabelski 2001b]
- benzyloxycarbonyl-Phe-Arg-4-nitroanilide + H2O -> benzyloxycarbonyl-Phe-Arg + 4-nitroaniline; Carica papaya [Theodorou 2007]
- benzyloxycarbonyl-Phe-Leu-4-nitroanilide + H2O -> benzyloxycarbonyl-Phe-Leu + 4-nitroaniline; Carica papaya [Theodorou 2007]
- benzyloxycarbonyl-Ser-OMe + 4-aminoantipyrine -> benzyloxycarbonyl-Ser-4-aminoantipyrine + methanol; Carica papaya [Lang 2007]
- beta-lactoglobulin + H2O -> ?; Carica papaya [Chalabi 2014]
- Bovine serum albumin + H2O -> ?; Carica papaya [Llerena-Suster 2012, Chalabi 2014]
- carboxybenzoyl-Phe-Arg-7-(4-methyl)coumarylamide + H2O -> carboxybenzoyl-Phe-Arg + 7-amino-4-methylcoumarin (fluorogenic substrate); Carica papaya [Redzynia 2009]
- casein + H2O -> ?; Carica papaya [Chiou 1986, Kilara 1977, Skelton 1968b, Skelton 1968c, Lei 2004, Naeem 2006, Homaei 2010, Zhang 2010, Llerena-Suster 2012, Homaei 2014, Chalabi 2014, Alpay 2015, Milosevic 2019, Homaei 2017, Homaei 2015, Feng 2017, Liu 2015, Zhang 2016]
- casein + H2O -> L-tyrosine + ?; Carica papaya [Sangeetha 2006, Hu 2012]
- CBZ-beta-Ala 4-guanidinophenyl ester + L-Phe-NH2 + H2O -> CBZ-beta-Ala-L-Phe-NH2 + CBZ-beta-Ala + 4-guanidinophenol (product: 31.6% yield of CBZ-beta-Ala-L-Phe-NH2); Carica papaya [de Beer 2011]
- CBZ-D-Ala 4-guanidinophenyl ester + L-Phe-NH2 + H2O -> CBZ-D-Ala-L-Phe-NH2 + CBZ-D-Ala + 4-guanidinophenol (product: 11.6% yield of CBZ-D-Ala-L-Phe-NH2); Carica papaya [de Beer 2011]
- CBZ-Gly 4-guanidinophenyl ester + D-Phe-NH2 + H2O -> CBZ-Gly-D-Phe-NH2 + CBZ-Gly + 4-guanidinophenol (product: 22.9% yield for CBZ-Gly-D-Phe-NH2 and 74.3% yield for CBZ-Gly); Carica papaya [de Beer 2011]
- CBZ-Gly 4-guanidinophenyl ester + H2O -> CBZ-Gly + 4-guanidinophenol (product: 94.8% yield for CBZ-Gly); Carica papaya [de Beer 2011]
- CBZ-Gly 4-guanidinophenyl ester + L-Ala 4-nitroanilide + H2O -> CBZ-Gly-L-Ala 4-nitroanilide + CBZ-Gly + 4-guanidinophenol (product: 96% yield for CBZ-Gly-L-Ala 4-nitroanilide); Carica papaya [de Beer 2011]
- CBZ-Gly 4-guanidinophenyl ester + L-Ala-NH2 + H2O -> CBZ-Gly-L-Ala-NH2 + CBZ-Gly + 4-guanidinophenol (product: 87% yield for Gly-L-Ala-NH2 and 7.7% yield for Gly-OH); Carica papaya [de Beer 2011]
- CBZ-Gly 4-guanidinophenyl ester + L-Phe tert-butyl ester + H2O -> CBZ-Gly-L-Phe tert-butyl ester + CBZ-Gly + 4-guanidinophenol (product: 11.8% yield for CBZ-Gly-L-Phe tert-butyl ester); Carica papaya [de Beer 2011]
- CBZ-Gly 4-guanidinophenyl ester + L-Phe-NH2 + H2O -> CBZ-Gly-L-Phe-NH2 + CBZ-Gly + 4-guanidinophenol (product: 92% yield of CBZ-Gly-L-Phe-NH2); Carica papaya [de Beer 2011]
- CBZ-Gly 4-guanidinophenyl ester + L-Pro 4-nitroanilide + H2O -> CBZ-Gly-L-Pro 4-nitroanilide + CBZ-Gly + 4-guanidinophenol (product: 90.3% yield for CBZ-Gly); Carica papaya [de Beer 2011]
- CBZ-Gly 4-guanidinophenyl ester + L-Ser 4-nitroanilide + H2O -> CBZ-Gly-L-Ser 4-nitroanilide + CBZ-Gly + 4-guanidinophenol (product: 94% yield for CBZ-Gly-L-Ser 4-nitroanilide); Carica papaya [de Beer 2011]
- CBZ-Gly 4-guanidinophenyl ester + L-Tyr 4-nitroanilide + H2O -> CBZ-Gly-L-Tyr 4-nitroanilide + CBZ-Gly + 4-guanidinophenol (product: 90.6% yield for CBZ-Gly-L-Tyr 4-nitroanilide and 4.3% yield for CBZ-Gly); Carica papaya [de Beer 2011]
- CBZ-Gly 4-guanidinophenyl ester + L-Tyr-NH2 + H2O -> CBZ-Gly-L-Tyr-NH2 + CBZ-Gly + 4-guanidinophenol (product: 91.3% yield for CBZ-Gly-L-Tyr-NH2 and 2.5% yield for CBZ-Gly); Carica papaya [de Beer 2011]
- CBZ-L-Ala 4-guanidinophenyl ester + L-Phe-NH2 + H2O -> CBZ-L-Ala-L-Phe-NH2 + CBZ-L-Ala + 4-guanidinophenol (product: 77.5% yield of CBZ-L-Ala-L-Phe-NH2); Carica papaya [de Beer 2011]
- CBZ-L-Arg 4-guanidinophenyl ester + L-Phe-NH2 + H2O -> CBZ-L-Arg-L-Phe-NH2 + CBZ-L-Arg + 4-guanidinophenol (product: 45.9% yield of CBZ-L-Arg-L-Phe-NH2); Carica papaya [de Beer 2011]
- CBZ-L-Asn 4-guanidinophenyl ester + L-Phe-NH2 + H2O -> L-Asn-L-Phe-NH2 + CBZ-L-Asn + 4-guanidinophenol (product: 6.1% yield of CBZ-L-Asn-L-Phe-NH2); Carica papaya [de Beer 2011]
- CBZ-L-Glu 4-guanidinophenyl ester + L-Phe-NH2 + H2O -> CBZ-Glu-L-Phe-NH2 + CBZ-L-Glu + 4-guanidinophenol (product: 68.5% yield of CBZ-L-Glu-L-Phe-NH2); Carica papaya [de Beer 2011]
- CBZ-L-Ile 4-guanidinophenyl ester + L-Phe-NH2 + H2O -> CBZ-L-Ile-L-Phe-NH2 + CBZ-L-Ile + 4-guanidinophenol (product: 24.5% yield of CBZ-L-Ile-L-Phe-NH2); Carica papaya [de Beer 2011]
- CBZ-L-Thr 4-guanidinophenyl ester + L-Phe-NH2 + H2O -> CBZ-L-Thr-L-Phe-NH2 + CBZ-L-Thr + 4-guanidinophenol (product: 90.7% yield of CBZ-L-Thr-L-Phe-NH2); Carica papaya [de Beer 2011]
- CH3-CH2-2-pyridyl disulfide + H2O -> ?; Carica papaya [Gul 2006]
- CH3CO-(D-Phe)-NH-[CH2]2-2-pyridyl disulfide + H2O -> ?; Carica papaya [Gul 2006]
- CH3CO-(D-Phe)-O-[CH2]2-2-pyridyl disulfide + H2O -> ?; Carica papaya [Gul 2006]
- CH3CO-(L-Phe)-NH-[CH2]2-2-pyridyl disulfide + H2O -> ?; Carica papaya [Gul 2006]
- CH3CO-(L-Phe)-O-[CH2]2-2-pyridyl disulfide + H2O -> ?; Carica papaya [Gul 2006]
- CH3CO-NH-[CH2]2-2-pyridyl disulfide + H2O -> ?; Carica papaya [Gul 2006]
- CH3CO-O-[CH2]2-2-pyridyl disulfide + H2O -> ?; Carica papaya [Gul 2006]
- chicken IgY + H2O -> ?; Carica papaya [Chalabi 2014]
- chitosan + H2O -> low molecular weight chitosan + ? (the enzymolysis process is analyzed using pseudo-first-order and pseudo-second-order kinetic models and the experiment data are more consistent with the pseudo-second-order kinetic model. The Haldane kinetic model adequately describes the dynamic behavior of the chitosan enzymolysis by papain. When the initial chitosan concentration is above 8.0 g/l, the papain is overloaded and exhibits significant inhibition); Carica papaya [Pan 2016]
- chitosan + H2O -> low-molecular mass chitosan + chito-oligomeric-monomeric mixture (depolymerization; product: product analysis by FTIR and NMR spectroscopy, overview); Carica papaya [Vishu Kumar 2005]
- CopA + H2O -> ? (CopA is a bacterial Cu+-ATPase from Thermotoga maritima and contains 3 papain cleavage sites on the C-terminal side of the N-terminal metal binding domain); Carica papaya [Hatori 2007]
- cucurbitin + H2O -> ? (the reaction occurs in two successive steps. In the first step, limited proteolysis consisting of detachments of short terminal peptides from the alpha and beta chains are observed. The cooperative proteolysis, which occurs as a pseudo-first order reaction, started at the second step. The limited proteolysis at the first step plays a regulatory role, impacting the rate of deep degradation of cucurbitin molecules by the cooperative mechanism); Carica papaya [Rudakova 2014]
- Dabcyl-Lys-Phe-Gly-Gly-Ala-Ala-Edans + H2O -> Dabcyl-Lys-Phe-Gly + Gly-Ala-Ala-Edans; Carica papaya [Szabelski 2001a, Szabelski 2001b]
- DL-4-hydroxyphenylglycine methyl ester + H2O -> ? (asymmetric hydrolysis); Carica papaya [Llerena-Suster 2012]
- fibroin + H2O -> ? (product: upon papain hydrolysis of fibroin composed of highly repetitive Ala- and Gly-rich blocks even-numbered peptides are obtained. The even-numbered peptides are in the forms of di-, tetra-, hexa-, and octa-peptides with repeating units in combination of Ala-Gly, Ser-Gly, Tyr-Gly, and Val-Gly. The sequences of the tetra-peptides are in the order of Ala-Gly-X-Gly, where X is Tyr or Val); Carica papaya [Jeong 2010]
- fish IgM + H2O -> ?; Carica papaya [Chalabi 2014]
- Glucagon + H2O -> ?; Carica papaya [Lowe 1976]
- Hemoglobin + H2O -> ? (alpha-chain and beta-chain); Carica papaya [Lowe 1976]
- hippuric acid + aniline <=> hippuryl anilide (weak activity, 0.1% of the hydrolytic activity with N-benzoyl-L-argininamide); Carica papaya [Carty 1964]
- human IgG + H2O -> fragment Fab + fragment Fc; Carica papaya [Luo 2002]
- immunoglobulin M + H2O -> IgMI + (release of a basic subunit-like fragment which is designated IgMI, by proteolysis of the mΓΌ-chain near the carboxyl terminus); Carica papaya [Inman 1968]
- L-Arg-7-amido-4-methylcoumarin + H2O -> L-Arg + 7-amino-4-methylcoumarin; Carica papaya [Llerena-Suster 2012]
- L-glutamic acid diethyl ester + L-glutamic acid diethyl ester -> L-Glu-gamma-diethyl ester polymer (polymerization reaction); Carica papaya [Narai-Kanayama 2008]
- L-glutamic acid diethyl ester + L-glutamic acid diethyl ester -> oligo-gamma-ethyl-L-glutamate (oligomerization reaction); Carica papaya [Li 2006]
- L-glutamic acid diethyl ester + N-alpha-benzoyl-L-arginine ethyl ester -> N-alpha-benzoyl-L-argininyl-L-glutamte-diethyl ester + ethanol; Carica papaya [Narai-Kanayama 2008]
- L-glutamic acid triethyl ester + N-alpha-benzoyl-L-arginine ethyl ester -> N-alpha-benzoyl-L-arginine + N-alpha-benzoyl-L-argininyl-Glu-Glu-triethyl ester (L-glutamic acid triethyl ester shows higher affinity for papain than L-glutamic acid diethyl ester); Carica papaya [Narai-Kanayama 2008]
- L-phenylalanine amide + H2O -> L-phenylalanine + NH3; Carica papaya [Theppakorn 2004]
- L-Pro-L-Phe-L-Leu-4-nitroanilide + H2O -> L-Pro-L-Phe-L-Leu + 4-nitroaniline; Carica papaya [Rudolf 2009]
- L-Pro-Phe-Leu-4-nitroanilide + H2O -> L-Pro-Phe-Leu + 4-nitroaniline; Carica papaya [Haquette 2007]
- lambda repressor + H2O -> ? (no cleavage of the operator-bound repressor dimer); Carica papaya [Ghosh 2001]
- lipid transfer protein + H2O -> ?; Carica papaya [Chalabi 2014]
- low molecular weight heparin + H2O -> (not stated); Carica papaya [Grabovac 2007]
- methyl red-Abu-Ala-Pro-Val-Lys-Lys(N5-(5-carboxyfluorescein))-NH2 + H2O -> ? (pH 6.2 or pH 7.4, 10 min, 37°C); Carica papaya [Diaz-Mochon 2009]
- methyl red-Abu-Ala-Pro-Val-Lys-Lys(N5-(5-carboxyfluorescein))-NH2 + H2O -> methyl red-Abu-Ala-Pro-Val-Lys + Lys(N5-(5-carboxyfluorescein))-NH2 (FRET 2, fluorescence resonance energy transfer peptide 2); Carica papaya [Diaz-Mochon 2009]
- methyl red-Abu-Ser-Ala-Pro-Val-Lys-Ala-Lys(N5-(5-carboxyfluorescein))-NH2 + H2O -> ? (pH 6.2 or pH 7.4, 10 min, 37°C); Carica papaya [Diaz-Mochon 2009]
- methyl red-Abu-Ser-Ala-Pro-Val-Lys-Ala-Lys(N6-(5-carboxyfluorescein))-NH2 + H2O -> methyl red-Abu-Ser-Ala-Pro-Val-Lys + Ala-Lys(N6-(5-carboxyfluorescein))-NH2 (FRET 1, fluorescence resonance energy transfer peptide 1); Carica papaya [Diaz-Mochon 2009]
- N(beta-phenylpropionyl)Gly methyl ester + H2O -> ?; Carica papaya [Storer 1985]
- N,N-diBoc-dityrosine-(isoniazid)2 + H2O -> ?; Carica papaya [Kim 2012]
- N-(beta-phenylpropionyl)Gly methyl thiono ester + H2O -> ?; Carica papaya [Storer 1985]
- N-acetyl-L-Trp p-nitrophenyl ester + H2O -> ?; Carica papaya [Blumberg 1970]
- N-acetyl-L-tyrosinamide + H2O -> N-acetyl-L-Tyr + NH3; Carica papaya [Glazer 1971]
- N-alpha-benzoyl-DL-Arg-4-nitroanilide + H2O -> N-alpha-benzoyl-DL-Arg + 4-nitroaniline; Carica papaya [Sathish 2007]
- N-alpha-benzoyl-L-Arg-4-nitroanilide + H2O -> N-alpha-benzoyl-L-Arg + 4-nitroaniline; Carica papaya [Hatori 2007]
- N-alpha-benzyloxycarbonyl-L-lysine 4-nitrophenyl ester + H2O -> ?; Carica papaya [Chalabi 2014]
- N-benzoyl-Arg-p-nitroanilide + H2O -> Nalpha-benzoyl-Arg + p-nitroaniline; Carica papaya [Lowther 2002]
- N-benzoyl-DL-arginine-2-naphthylamide + H2O -> N-benzoyl-DL-arginine + 2-naphthylamine; Carica papaya [Martinez 2007]
- N-benzoyl-Gly ethyl ester + H2O -> N-benzoyl-Gly + ethanol; Carica papaya [Storer 1985]
- N-benzoyl-Gly methyl ester + H2O -> ?; Carica papaya [Storer 1985]
- N-benzoyl-Gly methyl ester + H2O -> N-benzoyl-Gly + methanol; Carica papaya [Storer 1985]
- N-benzoyl-Gly methyl thiono ester + H2O -> ?; Carica papaya [Storer 1985]
- N-benzoylglycinamide + H2O -> Nalpha-benzoyl-Gly + NH3; Carica papaya [Glazer 1971]
- N-benzyloxycarbonyl-Ala methyl ester + H2O -> ?; Carica papaya [Groeger 1989]
- N-benzyloxycarbonyl-Gly 2-nitrophenyl ester + H2O -> N-benzyloxycarbonyl-Gly + 2-nitrophenol; Carica papaya [Glazer 1971]
- N-benzyloxycarbonyl-Gly 3-nitrophenyl ester + H2O -> N-benzyloxycarbonyl-Gly + 3-nitrophenol; Carica papaya [Glazer 1971]
- N-Benzyloxycarbonyl-Gly 4-nitrophenyl ester + H2O -> N-Benzyloxycarbonyl-Gly + 4-nitrophenol; Carica papaya [Glazer 1971]
- N-benzyloxycarbonyl-Gly ethyl ester + H2O -> (not stated); Carica papaya [Sluyterman 1964b]
- N-benzyloxycarbonyl-Gly ethyl ester + H2O -> ?; Carica papaya [Glazer 1971]
- N-benzyloxycarbonyl-Gly phenyl ester + H2O -> ?; Carica papaya [Glazer 1971]
- N-benzyloxycarbonyl-Gly-Gly + H2O -> ?; Carica papaya [Glazer 1971]
- N-benzyloxycarbonyl-Gly-p-nitroanilide + H2O -> ?; Carica papaya [Xian 2000]
- N-benzyloxycarbonyl-L-Glu diamide + H2O -> ?; Carica papaya [Glazer 1971]
- N-benzyloxycarbonyl-L-glycine + H2O -> ?; Carica papaya [Theppakorn 2004]
- N-benzyloxycarbonyl-L-histidinamide + H2O -> Nalpha-benzoyl-L-His + NH3; Carica papaya [Glazer 1971]
- N-benzyloxycarbonyl-L-leucinamide + H2O -> Nalpha-benzoyl-L-Leu + NH3; Carica papaya [Glazer 1971]
- N-benzyloxycarbonyl-L-Lys + H2O -> ?; Carica papaya [Blumberg 1970]
- n-propyl 2-pyridyl disulfide + H2O -> ?; Carica papaya [Gul 2008]
- Nalpha-benzoyl-Arg-p-nitroanilide + H2O -> Nalpha-benzoyl-Arg + p-nitroaniline; Carica papaya [Achilles 2000b]
- Nalpha-benzoyl-DL-Arg-4-nitroanilide + H2O -> Nalpha-benzoyl-DL-Arg + 4-nitroaniline; Carica papaya [Gutierrez-Gonzalez 2006]
- Nalpha-benzoyl-DL-arginine-4-nitroanilide + H2O -> ?; Carica papaya [Milosevic 2019]
- Nalpha-benzoyl-DL-arginine-4-nitroanilide + H2O -> Nalpha-benzoyl-DL-arginine + 4-nitroaniline; Carica papaya [Li 2010b]
- Nalpha-benzoyl-Gly methyl ester + H2O -> Nalpha-benzoyl-Gly + methanol; Carica papaya [Storer 1985]
- Nalpha-Benzoyl-L-Arg ethyl ester + H2O -> ?; Carica papaya [Glazer 1971, Kilara 1977, Burke 1974, Blumberg 1970, Brocklehurst 1974, Brocklehurst 1973]
- Nalpha-benzoyl-L-Arg ethyl ester -> ?; Carica papaya [Llerena-Suster 2012]
- Nalpha-benzoyl-L-argininamide + H2O -> Nalpha-benzoyl-L-Arg + NH3; Carica papaya [Glazer 1971, Skelton 1968a]
- Nalpha-benzoyl-L-arginine ethyl ester + H2O -> ?; Carica papaya [Hu 2012]
- Nalpha-benzoyl-L-citrulline methyl ester + H2O -> ?; Carica papaya [Glazer 1971]
- Nalpha-benzoyl-L-lysinamide + H2O -> Nalpha-benzoyl-L-Lys + NH3; Carica papaya [Glazer 1971]
- Nalpha-benzyloxycarbonyl-L-histidinamide + H2O -> ?; Carica papaya [Glazer 1971]
- ovalbumin + H2O -> ?; Carica papaya [Llerena-Suster 2012]
- oxidized beta-chain of insulin + H2O -> ?; Carica papaya [Lowe 1976]

References:
[Glazer 1971] Glazer, A.N.; Smith, E.L. Papain and other plant sulfhydryl proteolytic enzymes (1971), The Enzymes, 3rd Ed. (Boyer, P. D. , ed. ), 3, 501-546.
[Groeger 1989] Groeger, U.; Stehle, P.; Furst, P.; Leuchtenberger, W.; Drauz, K. Papain-catalyzed synthesis of dipeptides (1989), Food Biotechnol., 2, 187-198.
[Chiou 1986] Chiou, R.Y.Y.; Beuchat, L.R. Characteristics and application of immobilized papain in a continuous-flow reactor (1986), Biotechnol. Appl. Biochem., 8, 529-536.
[Storer 1985] Storer, A.; Carey, P.R. Comparison of the kinetics and mechanism of the papain-catalyzed hydrolysis of esters and thiono esters (1985), Biochemistry, 24, 6808-6818.
[Kilara 1977] Kilara, A.; Shahani, K.M.; Wagner, F.W. Preparation and properties of immobilized papain and lipase (1977), Biotechnol. Bioeng., 14, 1703-1714.
[Burke 1974] Burke, D.E.; Lewis, S.D.; Shafer, J.A. A two-step procedure for purification of papain from extract of papaya latex (1974), Arch. Biochem. Biophys., 164, 30-36.
[Skelton 1968a] Skelton, G.S. Papaya proteinases. III. Effect of activators on the hydrolysis of benzoyl argininamide (1968), Enzymologia, 35, 279-282.
[Lowe 1976] Lowe, G. The cysteine proteinases (1976), Tetrahedron, 32, 291-302.
[Blumberg 1970] Blumberg, S.; Schechter, I.; Berger, A. The purification of papain by affinity chromatography (1970), Eur. J. Biochem., 15, 97-102.
[Menard 1998] Menard, R.; Storer, A.C. Papain (1998), Handbook of proteolytic enzymes (Barrett, A. J. , Rawlings, N. D. , Woessner, J. F. , eds. ) Academic Press, , 555-557.
[Skelton 1968b] Skelton, G.S. Papaya proteinases. I. Temperature-and pH-stability curves (1968), Enzymologia, 35, 270-274.
[Skelton 1968c] Skelton, G.S. Papaya proteinases. II. Effect of ascorbic acid on proteolytic activity (1968), Enzymologia, 35, 275-278.
[Sluyterman 1964b] Sluyterman, L.A.AE. Kinetics of the hydrolysis of benzoylglycine ethyl ester catalyzed by papain (1964), Biochim. Biophys. Acta, 85, 305-315.
[Carty 1964] Carty, R.P.; Kirschenbaum, D.M. The papain-catalyzed synthesis of hippuryl anilide (1964), Biochim. Biophys. Acta, 85, 446-461.
[Menard 1990] Menard, R.; Khouri, H.E.; Plouffe, C.; Dupras, R.; Ripoll, D.; Vernet, T.; Tessier, D.C.; Laliberte, F.; Thomas, D.Y.; Storer, A.C. A protein engineering study of the role of aspartate 158 in the catalytic mechanism of papain (1990), Biochemistry, 29, 6706-6713.
[Khouri 1991] Khouri, H.E.; Vernet, T.; Menard, R.; Parlati, F.; Laflamme, P.; Tessier, D.C.; Gour-Salin, B.; Thomas, D.Y.; Storer, A.C. Engineering of papain (1991), Biochemistry, 30, 8929-8936.
[Inman 1968] Inman, F.P.; Hazen, S.R. Characterization of a large fragment produced by proteolysis of human immunoglobulin M with papain (1968), J. Biol. Chem., 243, 5598-5604.
[Brocklehurst 1974] Brocklehurst, K.; Carlsson, J.; Kierstan, M.P.J.; Crok, E.M. Covalent chromatography by thiol-disulfide interchange (1974), Methods Enzymol., 34B, 532-544.
[Brocklehurst 1973] Brocklehurst, K.; Carlsson, J.; Kierstan, M.P.J.; Crook, E.M. Covalent chromatography. Preparation of fully active papain from dried papaya latex (1973), Biochem. J., 133, 573-584.
[Abernethy 1982] Abernethy, J.L.; Lovett, C.M.; Haddad, A.; Felberg, J.D. Stereoselective action of acylated crude papain toward mandelic and atrolactic hydrazides (1982), Bioorg. Chem., 11, 251-261.
[Szabelski 2001a] Szabelski, M.; Stachowiak, K.; Wiczk, W. Influence of organic solvents on papain kinetics (2001), Acta Biochim. Pol., 48, 1197-1201.
[Szabelski 2001b] Szabelski, M.; Stachowiak, K.; Wiczk, W. Influence of Me2SO and incubation time on papain activity studied using fluorogenic substrates (2001), Acta Biochim. Pol., 48, 995-1002.
[Achilles 2000a] Achilles, K.; Schirmeister, T.; Otto, H.H. beta-Lactam derivatives as enzyme inhibitors: 1-peptidyl derivatives of 4-phenylazetidin-2-one as inhibitors of elastase and papain (2000), Arch. Pharm., 333, 243-253.
[Lowther 2002] Lowther, J.; Djurdjevic-Pahl, A.; Hewage, C.; Malthouse, J.P. A 13C-NMR study of the inhibition of papain by a dipeptide-glyoxal inhibitor (2002), Biochem. J., 366, 983-987.
[Xian 2000] Xian, M.; Chen, X.; Liu, Z.; Wang, K.; Wang, P.G. Inhibition of papain by S-nitrosothiols. Formation of mixed disulfides (2000), J. Biol. Chem., 275, 20467-20473.
[Ghosh 2001] Ghosh, K.; Chattopadhyaya, R. Papain does not cleave operator-bound lambda repressor: structural characterization of the carboxy terminal domain and the hinge (2001), J. Biomol. Struct. Dyn., 18, 557-567.
[Luo 2002] Luo, Q.; Mao, X.; Kong, L.; Huang, X.; Zou, H. High-performance affinity chromatography for characterization of human immunoglobulin G digestion with papain (2002), J. Chromatogr. B, 776, 139-147.
[Golan 2000] Golan, R.; Zehavi, U.; Naim, M.; Patchornik, A.; Smirnoff, P.; Herchman, M. Inhibition of Papaya latex papain by photosensitive inhibitors. 1-(4,5-dimethoxy-2-nitrophenyl)-2-nitroethene and 1,1-dicyano-2-(4,5-dimethoxy-2-nitrophenyl)-ethene (2000), J. Protein Chem., 19, 117-122.
[Achilles 2000b] Achilles, K.; Schneider, M.; Schirmeister, T.; Otto, H.H. beta-Lactam derivatives as enzyme inhibitors: N-substituted derivatives of (S)-4-oxoazetidine-2-carboxylate as inhibitors of elastase and papain (2000), Pharmazie, 55, 798-802.
[Gutierrez-Gonzalez 2006] Gutierrez-Gonzalez, L.H.; Rojo-Dominguez, A.; Cabrera-Gonzalez, N.E.; Perez-Montfort, R.; Padilla-Zuniga, A.J. Loosely packed papain prosegment displays inhibitory activity (2006), Arch. Biochem. Biophys., 446, 151-160.
[Bratkovic 2005] Bratkovic, T.; Lunder, M.; Popovic, T.; Kreft, S.; Turk, B.; Strukelj, B.; Urleb, U. Affinity selection to papain yields potent peptide inhibitors of cathepsins L, B, H, and K (2005), Biochem. Biophys. Res. Commun., 332, 897-903.
[Vishu Kumar 2005] Vishu Kumar, A.B.; Varadaraj, M.C.; Gowda, L.R.; Tharanathan, R.N. Characterization of chito-oligosaccharides prepared by chitosanolysis with the aid of papain and pronase, and their bactericidal action against Bacillus cereus and Escherichia coli (2005), Biochem. J., 391, 167-175.
[Gul 2006] Gul, S.; Mellor, G.W.; Thomas, E.W.; Brocklehurst, K. Temperature-dependences of the kinetics of reactions of papain and actinidin with a series of reactivity probes differing in key molecular recognition features (2006), Biochem. J., 396, 17-21.
[Theppakorn 2004] Theppakorn, T.; Kanasawud, P.; Halling, P.J. Activity of immobilized papain dehydrated by n-propanol in low-water media (2004), Biotechnol. Lett., 26, 133-136.
[Lei 2004] Lei, H.; Wang, W.; Chen, L.; Li, X.; Yi, B.; Deng, L. The preparation and catalytically active characterization of papain immobilized on magnetic composite microspheres (2004), Enzyme Microb. Technol., 35, 15-21.
[Konno 2004] Konno, K.; Hirayama, C.; Nakamura, M.; Tateishi, K.; Tamura, Y.; Hattori, M.; Kohno, K. Papain protects papaya tress from herbivorous insects: role of cysteine proteases in latex (2004), Plant J., 37, 370-374.
[Gul 2008] Gul, S.; Hussain, S.; Thomas, M.P.; Resmini, M.; Verma, C.S.; Thomas, E.W.; Brocklehurst, K. Generation of nucleophilic character in the Cys25/His159 ion pair of papain involves Trp177 but not Asp158 (2008), Biochemistry, 47, 2025-2035.
[Narai-Kanayama 2008] Narai-Kanayama, A.; Koshino, H.; Aso, K. Mass spectrometric and kinetic studies on slow progression of papain-catalyzed polymerization of L-glutamic acid diethyl ester (2008), Biochim. Biophys. Acta, 1780, 881-891.
[Naeem 2006] Naeem, A.; Fatima, S.; Khan, R.H. Characterization of partially folded intermediates of papain in presence of cationic, anionic, and nonionic detergents at low pH (2006), Biopolymers, 83, 1-10.
[Theodorou 2007] Theodorou, L.G.; Bieth, J.G.; Papamichael, E.M. The catalytic mode of cysteine proteinases of papain (C1) family (2007), Biores. Technol., 98, 1931-1939.
[Haquette 2007] Haquette, P.; Salmain, M.; Svedlung, K.; Martel, A.; Rudolf, B.; Zakrzewski, J.; Cordier, S.; Roisnel, T.; Fosse, C.; Jaouen, G. Cysteine-specific, covalent anchoring of transition organometallic complexes to the protein papain from Carica papaya (2007), ChemBioChem, 8, 224-231.
[Martinez 2007] Martinez, M.; Diaz-Mendoza, M.; Carrillo, L.; Diaz, I. Carboxy terminal extended phytocystatins are bifunctional inhibitors of papain and legumain cysteine proteinases (2007), FEBS Lett., 581, 2914-2918.
[Sathish 2007] Sathish, H.A.; Kumar, P.R.; Prakash, V. Mechanism of solvent induced thermal stabilization of papain (2007), Int. J. Biol. Macromol., 41, 383-390.
[Hatori 2007] Hatori, Y.; Majima, E.; Tsuda, T.; Toyoshima, C. Domain organization and movements in heavy metal ion pumps: papain digestion of CopA, a Cu+-transporting ATPase (2007), J. Biol. Chem., 282, 25213-25221.
[Sangeetha 2006] Sangeetha, K.; Abraham, T.E. Chemical modification of papain for use in alkaline medium (2006), J. Mol. Catal. B, 38, 171-177.
[Li 2006] Li, G.; Vaidya, A.; Viswanathan, K.; Cui, J.; Xie, W.; Gao, W.; Gross, R.A. Rapid regioselective oligomerization of L-glutamic acid diethyl ester catalyzed by papain (2006), Macromolecules, 39, 7915-7921.
[Grabovac 2007] Grabovac, V.; Schmitz, T.; Foeger, F.; Bernkop-Schnuerch, A. Papain: an effective permeation enhancer for orally administered low molecular weight heparin (2007), Pharm. Res., 24, 1001-1006.
[Lang 2007] Lang, A.; Hatscher, C.; Kuhl, P. Papain-catalyzed synthesis of Z-L-aminoacyl-antipyrine amides from Z-protected amino acid esters and 4-aminoantipyrine (2007), Tetrahedron Lett., 48, 3371-3374.
[Cornell 2009] Cornell, H.J.; Doherty, W.; Stelmasiak, T. Papaya latex enzymes capable of detoxification of gliadin (2009), Amino Acids, 38, 155-165.
[Diaz-Mochon 2009] Diaz-Mochon, J.J.; Planonth, S.; Bradley, M. From 10,000 to 1: Selective synthesis and enzymatic evaluation of fluorescence resonance energy transfer peptides as specific substrates for chymopapain (2009), Anal. Biochem., 384, 101-105.
[Xue 2009] Xue, Y.; Nie, H.; Zhu, L.; Li, S.; Zhang, H. Immobilization of Modified Papain with Anhydride Groups on Activated Cotton Fabric (2009), Appl. Biochem. Biotechnol., 160, 109-121.
[Su 2009] Su, S.N.; Nie, H.L.; Zhu, L.M.; Chen, T.X. Optimization of adsorption conditions of papain on dye affinity membrane using response surface methodology (2009), Biores. Technol., 100, 2336-2340.
[Redzynia 2009] Redzynia, I.; Ljunggren, A.; Bujacz, A.; Abrahamson, M.; Jaskolski, M.; Bujacz, G. Crystal structure of the parasite inhibitor chagasin in complex with papain allows identification of structural requirements for broad reactivity and specificity determinants for target proteases (2009), FEBS J., 276, 793-806.
[Choudhury 2009] Choudhury, D.; Roy, S.; Chakrabarti, C.; Biswas, S.; Dattagupta, J.K. Production and recovery of recombinant propapain with high yield (2009), Phytochemistry, 70, 465-472.
[Homaei 2010] Homaei, A.A.; Sajedi, R.H.; Sariri, R.; Seyfzadeh, S.; Stevanato, R. Cysteine enhances activity and stability of immobilized papain (2010), Amino Acids, 38, 937-942.
[Zhang 2010] Zhang, Y.; Shi, G.; Zhao, F. Hydrolysis of casein catalyzed by papain in n-propanol/NaCl two-phase system (2010), Enzyme Microb. Technol., 46, 438-443.
[Andrade 2010] Andrade, L.B.; Oliveira, A.S.; Ribeiro, J.K.; Kiyota, S.; Vasconcelos, I.M.; de Oliveira, J.T.; de Sales, M.P. Effects of a novel pathogenesis-related class 10 (PR-10) protein from Crotalaria pallida roots with papain inhibitory activity against root-knot nematode Meloidogyne incognita (2010), J. Agric. Food Chem., 58, 4145-4152.
[Jeong 2010] Jeong, J.; Hur, W. Even-numbered peptides from a papain hydrolysate of silk fibroin (2010), J. Chromatogr., 878, 836-840.
[Rudolf 2009] Rudolf, B.; Salmain, M.; Martel, A.; Palusiak, M.; Zakrzewski, J. eta(1)-N-succinimidato complexes of iron, molybdenum and tungsten as reversible inhibitors of papain (2009), J. Inorg. Biochem., 103, 1162-1168.
[Choudhury 2010] Choudhury, D.; Biswas, S.; Roy, S.; Dattagupta, J.K. Improving thermostability of papain through structure-based protein engineering (2010), Protein Eng. Des. Sel., 23, 457-467.
[Shokhen 2009] Shokhen, M.; Khazanov, N.; Albeck, A. Challenging a paradigm: Theoretical calculations of the protonation state of the Cys25-His159 catalytic diad in free papain (2009), Proteins Struct. Funct. Bioinform., 77, 916-926.
[Hu 2012] Hu, W.; Guan, Z.; Deng, X.; He, Y.H. Enzyme catalytic promiscuity: The papain-catalyzed Knoevenagel reaction (2012), Biochimie, 94, 656-661.
[de Beer 2011] de Beer, R.J.; Zarzycka, B.; Amatdjais-Groenen, H.I.; Jans, S.C.; Nuijens, T.; Quaedflieg, P.J.; van Delft, F.L.; Nabuurs, S.B.; Rutjes, F.P. Papain-catalyzed peptide bond formation: enzyme-specific activation with guanidinophenyl esters (2011), ChemBioChem, 12, 2201-2207.
[Chu 2011] Chu, M.H.; Liu, K.L.; Wu, H.Y.; Yeh, K.W.; Cheng, Y.S. Crystal structure of tarocystatin-papain complex: implications for the inhibition property of group-2 phytocystatins (2011), Planta, 234, 243-254.
[Li 2010b] Li, M.; Su, E.; You, P.; Gong, X.; Sun, M.; Xu, D.; Wei, D. Purification and in situ immobilization of papain with aqueous two-phase system (2010), PLoS ONE, 5, e15168.
[Llerena-Suster 2012] Llerena-Suster, C.; Jose, C.; Collins, S.; Briand, L.; Morcelle, S. Investigation of the structure and proteolytic activity of papain inaqueous miscible organic media (2012), Process Biochem., 47, 47-56.
[Homaei 2014] Homaei, A.; Barkheh, H.; Sariri, R.; Stevanato, R. Immobilized papain on gold nanorods as heterogeneous biocatalysts (2014), Amino Acids, 46, 1649-1657.
[Kim 2012] Kim, C.J.; Lee, D.I.; Lee, C.H.; Ahn, I.S. A dityrosine-based substrate for a protease assay: application for the selective assessment of papain and chymopapain activity (2012), Anal. Chim. Acta, 723, 101-107.
[Fan 2012] Fan, Y.; Yan, J.; Zhang, S.; Li, J.; Chen, D.; Duan, P. Fluorescence spectroscopic analysis of the interaction of papain with ionic liquids (2012), Appl. Biochem. Biotechnol., 168, 592-603.
[Chalabi 2014] Chalabi, M.; Khademi, F.; Yarani, R.; Mostafaie, A. Proteolytic activities of kiwifruit actinidin (Actinidia deliciosa cv. Hayward) on different fibrous and globular proteins: a comparative study of actinidin with papain (2014), Appl. Biochem. Biotechnol., 172, 4025-4037.
[Wei 2013] Wei, D.; Huang, X.; Liu, J.; Tang, M.; Zhan, C.G. Reaction pathway and free energy profile for papain-catalyzed hydrolysis of N-acetyl-Phe-Gly 4-nitroanilide (2013), Biochemistry, 52, 5145-5154.
[Rudakova 2014] Rudakova, A.S.; Rudakov, S.V.; Kakhovskaya, I.A.; Shutov, A.D. 11S Storage globulin from pumpkin seeds: regularities of proteolysis by papain (2014), Biochemistry, 79, 820-825.
[Esti 2013] Esti, M.; Benucci, I.; Lombardelli, C.; Liburdi, K.; Garzillo, A. Papain from papaya (Carica papaya L.) fruit and latex: Preliminary characterization in alcoholic-acidic buffer for wine application (2013), Food Bioprod. Process., 91, 595-598.
[Alpay 2015] Alpay, P.; Uygun, D. Usage of immobilized papain for enzymatic hydrolysis of proteins (2015), J. Mol. Catal. B, 111, 56-63.
[Milosevic 2019] Milosevic, J.; Jankovic, B.; Prodanovic, R.; Polovic, N. Comparative stability of ficin and papain in acidic conditions and the presence of ethanol (2019), Amino Acids, 51, 829-838 .
[Pan 2016] Pan, A.D.; Zeng, H.Y.; Foua, G.B.; Alain, C.; Li, Y.Q. Enzymolysis of chitosan by papain and its kinetics (2016), Carbohydr. Polym., 135, 199-206 .
[Homaei 2017] Homaei, A.; Samari, F. Investigation of activity and stability of papain by adsorption on multi-wall carbon nanotubes (2017), Int. J. Biol. Macromol., 105, 1630-1635 .
[Homaei 2015] Homaei, A. Enhanced activity and stability of papain immobilized on CNBr-activated sepharose (2015), Int. J. Biol. Macromol., 75, 373-377 .
[Feng 2017] Feng, L.; Cao, Y.; Xu, D.; Zhang, D.; Huang, Z. Influence of chitosan-sodium alginate pretreated with ultrasound on the enzyme activity, viscosity and structure of papain (2017), J. Sci. Food Agric., 97, 1561-1566 .
[Liu 2015] Liu, X.; Zeng, H.; Liao, M.; Claude Alain Gohi, B.; Feng, B. Determination of the kinetics and influence of the mercury ion on papain catalytic activity (2015), RSC Adv., 5, 68906-68913 .
[Zhang 2016] Zhang, B.; Li, P.; Zhang, H.; Fan, L.; Wang, H.; Li, X.; Tian, L.; Ali, N.; Ali, Z.; Zhang, Q. Papain/Zn3(PO4)2 hybrid nanoflower Preparation, characterization and its enhanced catalytic activity as an immobilized enzyme (2016), RSC Adv., 6, 46702-46710 .